LINC02532 (Homo sapiens): relations recorded in Comparative Toxicogenomics Database

LINC02532 is affected by 4,4'-sulfonyldiphenol [PMID 31601247]; N,N-diethyl-m-toluamide [PMID 28991164]; benzo[a]pyrene [PMID 32234424]; fipronil [PMID 28991164]; fulvestrant [PMID 31601247]; gold molecular entity [PMID 34973136]; sodium arsenite [PMID 29301061].